Organism: Homo sapiens

Subunits
Non-POU domain-containing octamer-binding protein (NONO, UniProt Q15233). DNA- and RNA binding protein, involved in several nuclear processes. Binds the conventional octamer sequence in double stranded DNA. Also binds single-stranded DNA and RNA at a site independent of the duplex site. Involved in pre-mRNA splicing, probably as an heterodimer with SFPQ. Interacts with U5 snRNA, probably by binding to a purine-rich sequence located on the 3' side of U5 snRNA stem 1b. The SFPQ-NONO heteromer associated with MATR3 may play a role in nuclear retention of defective RNAs. The SFPQ-NONO heteromer may be involved in DNA unwinding by modulating the function of topoisomerase I/TOP1. The SFPQ-NONO heteromer may be involved in DNA nonhomologous end joining (NHEJ) required for double-strand break repair and V(D)J recombination and may stabilize paired DNA ends. In vitro, the complex strongly stimulates DNA end joining, binds directly to the DNA substrates and cooperates with the Ku70/G22P1-Ku80/XRCC5 (Ku) dimer to establish a functional preligation complex. Nono is involved in transcriptional regulation. The SFPQ-NONO-NR5A1 complex binds to the CYP17 promoter and regulates basal and cAMP-dependent transcriptional avtivity. NONO binds to an enhancer element in long terminal repeats of endogenous intracisternal A particles (IAPs) and activates transcription
Splicing factor, proline- and glutamine-rich (SFPQ, UniProt P23246). DNA- and RNA binding protein, involved in several nuclear processes. Essential pre-mRNA splicing factor required early in spliceosome formation and for splicing catalytic step II, probably as an heteromer with NONO. Binds to pre-mRNA in spliceosome C complex, and specifically binds to intronic polypyrimidine tracts. Interacts with U5 snRNA, probably by binding to a purine-rich sequence located on the 3' side of U5 snRNA stem 1b. May be involved in a pre-mRNA coupled splicing and polyadenylation process as component of a snRNP-free complex with SNRPA/U1A. The SFPQ-NONO heteromer associated with MATR3 may play a role in nuclear retention of defective RNAs. SFPQ may be involved in homologous DNA pairing; in vitro, promotes the invasion of ssDNA between a duplex DNA and produces a D-loop formation. The SFPQ-NONO heteromer may be involved in DNA unwinding by modulating the function of topoisomerase I/TOP1; in vitro, stimulates dissociation of TOP1 from DNA after cleavage and enhances its jumping between separate DNA helices. The SFPQ-NONO heteromer may be involved in DNA nonhomologous end joining (NHEJ) required for double-strand break repair and V(D)J recombination and may stabilize paired DNA ends; in vitro, the complex strongly stimulates DNA end joining, binds directly to the DNA substrates and cooperates with the Ku70/G22P1-Ku80/XRCC5 (Ku) dimer to establish a functional preligation complex. SFPQ is involved in transcriptional regulation. Transcriptional repression is probably mediated by an interaction of SFPQ with SIN3A and subsequent recruitment of histone deacetylases (HDACs). The SFPQ-NONO/SF-1 complex binds to the CYP17 promoter and regulates basal and cAMP- dependent transcriptional avtivity. SFPQ isoform Long binds to the DNA binding domains (DBD) of nuclear hormone receptors, like RXRA and probably THRA, and acts as transcriptional corepressor in absence of hormone ligands. Binds the DNA sequence 5'-CTGAGTC-3' in the insulin-like growth factor response element (IGFRE) and inhibits IGF-I-stimulated transcriptional activity
DNA topoisomerase 1 (TOP1, UniProt P11387), EC 5.99.1.2

Enzyme or complex: TOP1-PSF-P54 complex